Biosynthetic pathways of triterpenoids and strategies to improve their Biosynthetic Efficiency
Biosynthetic pathways of triterpenoids and strategies to improve their Biosynthetic Efficiency. Hamza Armghan Noushahi, et al. Plant Growth Regul. 2022;97(3):439-454. PMC8969394, F1

A schematic representation of MEV/MVA and MEP biosynthetic pathways of triterpenoids and their types. (A) The MVA pathway originating from the cytosol of the cell from Acetyle-CoA. It is induced into peroxisome via a series of steps at the point of MVP to MVPP. The enzymes proposed to have the highest degree of control over the metabolic flux via the MVA pathway (HMGR) are underlined. The negative regulators of the MVA pathway at the post-transcriptional level are colored in pink. (B) The MEP pathway occurs in the plastids. It starts from pyruvate and G3P molecules and ends when GPP is form via a series of steps. The enzymes proposed to have the highest degree of control over the metabolic flux via the MEP pathway (DXS) are underlined. The positive and negative regulators of the MEP pathway at the posttranscriptional level are colored in pink and red, respectively. (C) In the endoplasmic reticulum, squalene is synthesized via the fusion of both pathways. GPP leads to the synthesis of 2,3-oxidosqualene. 2,3-Oxidosqualene is the most common compound for pentacyclic as well as tetracyclic products. The enzymes that catalyze the steps are shown along with the arrows. (D) The biosynthetic pathway of pentacyclic triterpenoid scaffolds. Abbreviations: Oxidosqualene cyclase (OSC), chair-chair-chair (C-C-C), multi-functional oxidosqualene cyclase (MOSC), lupeol synthase (LUP) and β-amyrin synthase (BAS). (E) The possible biosynthetic routes for tetracyclic triterpenoids. Abbreviations: (C-C-C) chair-chair-chair manner, (C-B-C) chair-boat-chair manner, (OSC) oxidosqualene synthase cyclases, (LAS) lanosterol synthase, (LAS1) lanosterol synthase 1, (LAS2) lanosterol synthase 2, (FMO) flavin-containing monooxygenase and (GST) glutathione S-transferase

Possible Homo sapiens genes, matched automatically to the figure's text: MVK, MVP, MVD, KLHL27, BAS
